Text mining of the figure suggests these Homo sapiens genes: PINK1, TFAM, BCL2L13, FUNDC1, BNIP3, MCL1, SAMM50, SNX9, PHB2, ATAD3B, FKBP8, AMBRA1, OPTN

Caption: Mitophagy clears damaged mitochondria during the pathological process of atherosclerosis. In cells within atherosclerotic lesion areas (vascular lumen and perivascular plaque regions), damaged mitochondria are cleared through three major pathways to regulate pathological damage in atherosclerosis. (i) Ubiquitination (Ub)-dependent mitophagy mediated by the phosphatase and tensin homolog (PTEN)-induced kinase 1 (PINK1)-Parkin pathway. PINK1 stabilizes on the OMM. Parkin is phosphorylated at the Ser65 site, which activates its E3 ubiquitin ligase activity, catalyzing the Ub of OMM proteins and forming polyubiquitin chain signals characterized by phospho-Ser65-ubiquitin (pS65-Ub). This process further recruits the autophagic protein LC3, enabling damaged mitochondria to be encapsulated by autophagosomes and then fused with lysosomes for degradation. (ii) Mitophagy mediated by autophagy receptors. A variety of autophagy receptors localized to mitochondrial membranes initiate mitophagy by directly binding LC3 via their LC3-interacting regions (LIRs). These receptors include those localized to the OMM (BCL2L13, NIX, FUNDC1, BNIP3, MCL1, SAMM50, FKBP8, AMBRA1, and OPTN) and those localized to the IMM (PHB2 and ATAD3B). (iii) Mitochondrial clearance mediated by MDVs. These MDVs are directionally transported to lysosomes via mediation by the sorting adaptor protein sorting nexin 9 (SNX9). Additionally, the ketone body metabolite β-hydroxybutyrate (BHB) dynamically regulates MDV biogenesis efficiency by modifying SNX9 through lysine β-hydroxybutyrylation (Kbhb). Mitochondrial transcription factor A (TFAM) can leak into the cytoplasm along with mtDNA acting as an autophagy receptor. TFAM binds to the autophagic protein LC3B via its LIR, mediating the clearance of cytoplasmic mtDNA through the lysosomal pathway. The image was generated with full licensed BioRender.com
Paper: Mitochondrial homeostasis: the central hub governing the progression of atherosclerosis. Hao Liu, et al. Precis Clin Med. 2026 Jun;9(2). PMC13070710, F5
Pathway figure: Mitophagy clears damaged mitochondria during the pathological process of atherosclerosis
